Caption: Translocation from cytoplasm to periplasmic space by SEC and TAT translocation systems. SEC translocation is broadly characterized by two pathways, a SecA-dependent pathway and SRP-dependent pathway. The SecA-dependent pathway most commonly acts post-translation, and the SRP-dependent pathway typically works co-translationally, while there are exceptions to both [87–89]. The TAT system, in contrast, exports fully folded proteins that require cytoplasmic assembly or cofactor binding prior to translocation. OM: outer membrane; PP: periplasm; IM: inner membrane
Paper: Repurposing the bacterial surface display technology for drug delivery. Shaobo Yang, et al. Adv Drug Deliv Rev. 2025 Dec;227(NA). PMC13033320, F2
Pathway figure: Translocation from cytoplasm to periplasmic space by SEC and TAT translocation systems
